NAD+ + Dihydro-lipoamide = NADH + Lipoamide ( Pyruvate metabolism )
Source: INOH, through Pathway Commons. Organism: Homo sapiens.
These relations were computed from reaction records, so a cited paper may support only one of the underlying steps. Where INOH names a whole class, such as kinases, every member is listed, tested or not.

Relations between its molecules:
Each of lipoamide, dihydrolipoamide is consumed under control of DLD [PMID 15355973].
lipoamide is used to produce dihydrolipoamide [PMID 15355973].
dihydrolipoamide is used to produce lipoamide [PMID 15355973].
DLD controls production of dihydrolipoamide, lipoamide [PMID 15355973].

Genes (1): DLD
Small molecules (2): dihydrolipoamide; lipoamide